A KEGG ortholog group

[Reactions catalysed]
UDP-N-acetyl-alpha-D-glucosamine + 2-Deoxystreptamine <=> UDP + 2'-N-Acetylparomamine (R08894)
UDP-glucose + 2-Deoxystreptamine <=> UDP + 2'-Deamino-2'-hydroxyparomamine (R10096)

[Pathways]
Neomycin, kanamycin and gentamicin biosynthesis (map00524)
Biosynthesis of secondary metabolites (map01110)

[Functional classification]
Enzymes > 2. Transferases > 2.4  Glycosyltransferases > 2.4.1  Hexosyltransferases > 2.4.1.283  2-deoxystreptamine N-acetyl-D-glucosaminyltransferase
Enzymes > 2. Transferases > 2.4  Glycosyltransferases > 2.4.1  Hexosyltransferases > 2.4.1.284  2-deoxystreptamine glucosyltransferase

Name of this ortholog: 2-deoxystreptamine N-acetyl-D-glucosaminyltransferase / 2-deoxystreptamine glucosyltransferase
KEGG ortholog K13550
Symbol: btrM, neoD, kanF
EC: 2.4.1.283, 2.4.1.284

[References]
Kudo F et al. Extended sequence and functional analysis of the butirosin biosynthetic gene cluster in Bacillus circulans SANK 72073. J Antibiot (Tokyo) 58:373-9 (2005) PMID:16156513 [btrM]
Kudo F et al. Biosynthesis of 2-deoxystreptamine by three crucial enzymes in Streptomyces fradiae NBRC 12773. J Antibiot (Tokyo) 58:766-74 (2005) PMID:16506694 [neoD]
Kharel MK et al. A gene cluster for biosynthesis of kanamycin from Streptomyces kanamyceticus: comparison with gentamicin biosynthetic gene cluster. Arch Biochem Biophys 429:204-14 (2004) PMID:15313224 [kanF]
Kudo F and Eguchi T. Biosynthetic enzymes for the aminoglycosides butirosin and neomycin. Methods Enzymol 459:493-519 (2009) doi:10.1016/S0076-6879(09)04620-5
Yokoyama K et al. Involvement of two distinct N-acetylglucosaminyltransferases and a dual-function deacetylase in neomycin biosynthesis. Chembiochem 9:865-9 (2008) doi:10.1002/cbic.200700717
Park JW et al. Discovery of parallel pathways of kanamycin biosynthesis allows antibiotic manipulation. Nat Chem Biol 7:843-52 (2011) doi:10.1038/nchembio.671
